dnm1l, dynamin 1-like (Danio rerio)
===================================

Lipid-related gene in the LIPID MAPS Proteome Database (LMP011689). Gene ID 393896. UniProt Q7SXN5.

Synonyms: zgc:66163
Alternate names: dynamin-1-like protein
EC Number: 3.6.5.5
Catalytic Activity: GTP + H(2)O = GDP + phosphate.
Function: Functions in mitochondrial and peroxisomal division. Mediates membrane fission through oligomerization into membrane- associated tubular structures that wrap around the scission site to constrict and sever the mitochondrial membrane through a GTP hydrolysis-dependent mechanism (By similarity). {ECO:0000250}.
Similarity: Belongs to the TRAFAC class dynamin-like GTPase superfamily. Dynamin/Fzo/YdjA family. {ECO:0000305}.
Similarity: Contains 1 dynamin-type G (guanine nucleotide-binding) domain. {ECO:0000305}.
Similarity: Contains 1 GED domain. {ECO:0000255 PROSITE- ProRule:PRU00720}.
Subcellular Location: Cytoplasm, cytosol {ECO:0000250}. Golgi apparatus {ECO:0000250}. Endomembrane system {ECO:0000250}; Peripheral membrane protein {ECO:0000250}. Mitochondrion outer membrane {ECO:0000250}; Peripheral membrane protein {ECO:0000250}. Peroxisome {ECO:0000250}. Membrane, clathrin-coated pit {ECO:0000250}. Cytoplasmic vesicle, secretory vesicle, synaptic vesicle membrane {ECO:0000250}. Note=Mainly cytosolic. Translocates to the mitochondrial outer membrane. Localizes to mitochondria at sites of division. Localizes to mitochondria following necrosis induction. Associated with peroxisomal membranes. May also be associated with endoplasmic reticulum tubules and cytoplasmic vesicles and found to be perinuclear. In some cell types, localizes to the Golgi complex. Binds to phospholipid membranes (By similarity). {ECO:0000250}.
Subunit: Homotetramer; dimerizes through the N-terminal GTP-middle region of one molecule binding to the GED domain of another DNM1L molecule. Oligomerizes in a GTP-dependent manner to form membrane- associated tubules with a spiral pattern. Can also oligomerize to form multimeric ring-like structures (By similarity). {ECO:0000250}.
Reactome pathways: Apoptosis; Apoptotic execution phase
GO function: GTPase activity (ISS); GTP binding (IEA); lipid binding (IEA); protein homodimerization activity (ISS)
GO process: dynamin polymerization involved in mitochondrial fission (ISS); GTP catabolic process (ISS); mitochondrial fission (ISS)
GO component: cell junction (IEA); coated pit (IEA); cytoplasmic vesicle (IEA); cytosol (ISS); Golgi apparatus (IEA); mitochondrial outer membrane (IEA); mitochondrion (ISS); peroxisome (ISS); synapse (IEA)
Domains: Dynamin GTPase effector; Dynamin central domain; Dynamin superfamily; Dynamin, GTPase domain; Dynamin, GTPase region, conserved site; GTPase effector domain, GED; P-loop containing nucleoside triphosphate hydrolase